EC 3.2.1.15: polygalacturonase (BRENDA) (part 9 of 10)
Reaction: Random hydrolysis of (1->4)-alpha-D-galactosiduronic linkages in pectate and other galacturonans

Protein in Naganishia liquefaciens: studied in [Abe 2006]
Substrates and products in Naganishia liquefaciens: polygalacturonate + H2O -> ? [Abe 2006]
KM in Naganishia liquefaciens: the KM-value for polygalacturonate is 0.7 mg/ml at 40°C, polygalacturonase p40 [Abe 2006]; the KM-value for polygalacturonate is 1.4 mg/ml at 40°C, polygalacturonase p36 [Abe 2006]
Temperature optimum in Naganishia liquefaciens: 50 °C [Abe 2006]
Temperature range in Naganishia liquefaciens: 10-60 °C (10°C: about 40% of maximal activity, 20°C: about 60% of maximal activity, 60°C: about 20% of maximal activity, polygalacturonase p40) [Abe 2006]; 10-60 °C (10°C: about 45% of maximal activity, 60°C: about 25% of maximal activity, polygalacturonase p36) [Abe 2006]
Names used in Naganishia liquefaciens: polygalacturonase p36 [Abe 2006]; polygalacturonase p40 [Abe 2006]

Protein in Trichoderma koningii: studied in [Schejter 1988, Fanelli 1978]
Natural substrates and products in Trichoderma koningii: inducible enzyme [Fanelli 1978]
Substrates and products in Trichoderma koningii: polygalacturonate + H2O -> oligogalacturonates [Schejter 1988, Fanelli 1978]
Post-translational modification in Trichoderma koningii: glycoprotein (polygalacturonase 1 contains 0.033 mg sugar per mg protein, polygalacturonase 2 contains 0.062 mg sugar per mg protein) [Fanelli 1978]
Subunits in Trichoderma koningii: monomer [Schejter 1988]; monomer (1 * 32000, polygalacturonase 1 and 2, SDS-PAGE) [Fanelli 1978]
Molecular weight in Trichoderma koningii: 32000 Da (polygalacturonase 1 and 2, gel filtration) [Fanelli 1978]
pH optimum in Trichoderma koningii: 5 (polygalacturonase 1 and 2) [Fanelli 1978]

Protein in Penicillium expansum: studied in [Deuel 1958]; PEPG1 (O59925) [Jurick II. 2012]
Natural substrates and products in Penicillium expansum: polygalacturonic acid + H2O -> ? [Jurick II. 2012]
Substrates and products in Penicillium expansum: polygalacturonate + H2O -> oligogalacturonates [Deuel 1958]
Source tissue in Penicillium expansum: mycelium (carbon, nitrogen and pH regulate the production and activity of polygalacturonase isozyme production in Penicillium expansum, overview. Best growth and highest enzyme activity on lyophilized fruit tissue and in apple pectin medium, optimization overview) [Jurick II. 2012]
pH optimum in Penicillium expansum: 5 (assay at) [Jurick II. 2012]
Temperature optimum in Penicillium expansum: 37 °C (assay at) [Jurick II. 2012]
pI in Penicillium expansum: 7.6 (about, isoelectric focusing) [Jurick II. 2012]

Protein in Aspergillus sp.: studied in [Mendes de Freitas 2006]
Substrates and products in Aspergillus sp.: wheat bran or wheat bran/orange bagasse mixture, endo-Pg production is highest in wheat bran/orange bagasse mixture [Mendes de Freitas 2006]; pectin + H2O -> ? (citrus pectin) [Mendes de Freitas 2006]
Activators (+) in Aspergillus sp.: production of endo-Pg is not significantly affected by composition of the culture medium [Mendes de Freitas 2006]
Temperature range in Aspergillus sp.: 45-50 °C (production of endo-Pg is not significantly affected by temperature) [Mendes de Freitas 2006]
Application in Aspergillus sp.: food industry (agro-industrial wastes are suitable for polygalacturonase production) [Mendes de Freitas 2006]
Names used in Aspergillus sp.: endo-PG [Mendes de Freitas 2006]; endo-polygalacturonase [Mendes de Freitas 2006]

Protein in Monascus sp. (in: Fungi): studied in [Mendes de Freitas 2006]
Substrates and products in Monascus sp. (in: Fungi): wheat bran or wheat bran/orange bagasse mixture, endo-Pg production is higher in wheat bran/orange bagasse mixture [Mendes de Freitas 2006]; pectin + H2O -> ? (citrus pectin) [Mendes de Freitas 2006]
Activators (+) in Monascus sp. (in: Fungi): production of endo-Pg is not significantly affected by composition of the culture medium [Mendes de Freitas 2006]
Temperature range in Monascus sp. (in: Fungi): 45-50 °C (production of endo-Pg is not significantly affected by temperature) [Mendes de Freitas 2006]
Application in Monascus sp. (in: Fungi): food industry (agro-industrial wastes are suitable for polygalacturonase production) [Mendes de Freitas 2006]
Names used in Monascus sp. (in: Fungi): endo-PG [Mendes de Freitas 2006]; endo-polygalacturonase [Mendes de Freitas 2006]

Protein in Pyricularia oryzae: studied in [Mori 2008]
Variants in Pyricularia oryzae: mutant that lacks the endoPG homolog gene MGG_08938. The pathogenicity, mycelial growth, and appressorium formation of the MGG_08938 null mutant are comparable with those of the wild-type strain, whereas germination of conidia in a highly concentrated suspension of conidia is affected [Mori 2008]
Cloning in Pyricularia oryzae: into the pGEM-T-easy vector [Mori 2008]
Application in Pyricularia oryzae: agriculture (MDG1 is dispensable in the pathogenicity on rice) [Mori 2008]
Names used in Pyricularia oryzae: endoPG [Mori 2008]; endopolygalacturonase [Mori 2008]; Magnaporthe oryzae density dependent germination regulator [Mori 2008]; MDG1 [Mori 2008]

Protein in synthetic construct: studied in [Giner-Segui 2006, Mort 2008]
Substrates and products in synthetic construct: pectin + H2O -> ? [Giner-Segui 2006]; xylogalacturonan + H2O -> ? (about 50% of the extracted xylogalacturonan from watermelon fruit cell walls can be converted. All of the oligosaccharides have three unsubstituted GalA residues at their reducing ends) [Mort 2008]
Activators (+) in synthetic construct: enhancement of PG activity under soft conditions of pulsed electric fields (up to 110.9% at E =15 kVcm-1 and t =300micros) [Giner-Segui 2006]
Inhibitors (-) in synthetic construct: reduction of the PG activity under pulsed electric fields (up to 76.5% at E = 38 kV cm-1 and t = 1100 micros) [Giner-Segui 2006]
Application in synthetic construct: analysis (kinetic approach in a commercial enzyme preparation under pulsed electric fields explains satisfactorily evolution of PG activity and permits obtaining valuable information about the conditions for which either inactivation or enhancement of PG activity may happen. The mechanism offers simplicity and flexibility and can explain occurrences such as flat and activation shoulders at the beginning of inactivation curves for enzymes under pulsed electric field treatments) [Giner-Segui 2006]
Names used in synthetic construct: endopolygalacturonase [Mort 2008]; EPG [Mort 2008]

Protein in Fusarium fujikuroi: PGA (Q07181) (PGA (Q07181): synonym Gibberella fujikuroi) [Andre-Leroux 2009]
Natural substrates and products in Fusarium fujikuroi: polygalacturonate + H2O -> oligogalacturonates [Andre-Leroux 2009]
Substrates and products in Fusarium fujikuroi: pectin + H2O -> ? (endopolygalacturonases hydrolyse the 1-4 linkages between two alpha-D-galacturonic acids of the smooth homogalacturonan regions of pectin) [Andre-Leroux 2009]; polygalacturonic acid + H2O -> oligogalacturonates [Andre-Leroux 2009]
Variants in Fusarium fujikuroi: amino acids S245/V89 of PG are unique in binding the pectin backbone and are possibly crucial for its specificity [Andre-Leroux 2009]
Names used in Fusarium fujikuroi: endoPG [Andre-Leroux 2009]; endopolygalacturonase [Andre-Leroux 2009]; poly [1, 4-alpha-D-galacturonide] glycano-hydrolase [Andre-Leroux 2009]

Protein in Penicillium oxalicum CZ1028: A0A1B1MQM8 [Cheng 2017, Cheng 2016]
Substrates and products in Penicillium oxalicum CZ1028: apple pectin + H2O -> ? [Cheng 2017]; citrus pectin + H2O -> ? [Cheng 2017]; polygalacturonate + H2O -> oligogalacturonates (highest activity) [Cheng 2017]; apple pectin + H2O -> ? (8% activity compared to polygalacturonate) [Cheng 2016]; citrus pectin + H2O -> ? (28.6% activity compared to polygalacturonate) [Cheng 2016]; no activity with carboxymethyl cellulose and xylan [Cheng 2016]; polygalacturonate + H2O -> oligogalacturonates (100% activity) [Cheng 2016]

Protein in Dipodascus klebahnii SNO-3: SNO-3 [Sakai 1982a, Sakai 1982b]
Substrates and products in Dipodascus klebahnii SNO-3: alpha-D-galacturonosyl-(1,4)-O-alpha-D-galacturonate + H2O -> D-galacturonic acid (no activity with digalacturonic acid) [Sakai 1982a]; alpha-D-galacturonosyl-(1,4)-O-alpha-D-galacturonosyl-(1,4)-O-alpha-D-galacturonate + H2O -> digalacturonic acid + galacturonate [Sakai 1982a]; alpha-D-galacturonosyl-(1,4)-O-alpha-D-galacturonosyl-(1,4)-O-alpha-D-galacturonosyl-(1,4)-O-alpha-D-galacturonate + H2O -> alpha-D-galacturonosyl-(1,4)-O-alpha-D-galacturonosyl-(1,4)-O-alpha-D-galacturonate + D-galacturonate [Sakai 1982a]; alpha-D-galacturonosyl-(1,4)-O-alpha-D-galacturonosyl-(1,4)-O-alpha-D-galacturonosyl-(1,4)-O-alpha-D-galacturonosyl-(1,4)-O-alpha-D-galacturonate + H2O -> alpha-D-galacturonosyl-(1,4)-O-alpha-D-galacturonosyl-(1,4)-O-alpha-D-galacturonate + alpha-D-galacturonosyl-(1,4)-O-alpha-D-galacturonate [Sakai 1982a]; polygalacturonate + H2O -> oligogalacturonates [Sakai 1982a, Sakai 1982b]; protopectin + H2O -> highly polymerized pectin [Sakai 1982b]

Protein in Bipolaris sorokiniana: studied in [Clay 1997]
Natural substrates and products in Bipolaris sorokiniana: enzyme is involved in host penetration by the fungus [Clay 1997]
Substrates and products in Bipolaris sorokiniana: polygalacturonate + H2O -> oligogalacturonates [Clay 1997]
Inhibitors (-) in Bipolaris sorokiniana: polygalacturonase-inhibiting protein (from bean, pear and tomato) [Clay 1997]
Source tissue in Bipolaris sorokiniana: leaf (segments from Hordeum vulgare, infected with Cochliobolus sativus) [Clay 1997]
Post-translational modification in Bipolaris sorokiniana: no modification (not a glycoprotein) [Clay 1997]
Molecular weight in Bipolaris sorokiniana: 34000 Da (MALDI-TOF-MS) [Clay 1997]

Protein in Thermoascus aurantiacus CBMAI-756: studied in [Martins 2007, Martins 2013]
Natural substrates and products in Thermoascus aurantiacus CBMAI-756: pectin + H2O -> ? (citrus pectin with 26% and 92% degree of esterification, and apple pectin) [Martins 2013]; polygalacturonan + H2O -> ? [Martins 2013]
Substrates and products in Thermoascus aurantiacus CBMAI-756: the purified enzyme is an endo/exo-enzyme, releasing mono, di- and tri-galacturonic acids within 10 min of hydrolysis [Martins 2007]; pectin + H2O -> ? (citrus or apple pectin, highest enzyme activity with citrus pectin) [Martins 2007]; polygalacturonic acid + H2O -> ? [Martins 2007]; polygalacturonase is an endo/exoenzyme, cf. EC 3.2.1.67 [Martins 2013]

Protein in Brassica rapa subsp. chinensis: studied in [Huang 2009a]
Activators (+) in Brassica rapa subsp. chinensis: expression of BcMF2 reaches its maximum in the stage IV flower buds [Huang 2009a]
Inhibitors (-) in Brassica rapa subsp. chinensis: antisense RNA (inhibits BcMF2 expression, which results in abnormal pollen tube growth and consequent reduction in male fertility. BcMF2 inhibition leads to pollen deformities with abnormal intine development and in early degradation of the anther tapetum) [Huang 2009a]
Source tissue in Brassica rapa subsp. chinensis: no BcMF2 expression in the leaves or scapes of stage II or stage I flower buds prior to meiosis [Huang 2009a]; pollen (transcription of BcMF2 first occurrs in the stage III flower buds) [Huang 2009a]
Cloning in Brassica rapa subsp. chinensis: BcMF2 cloned in the antisense orientation into the binary vector pBI121 and transferred into the Chinese cabbage [Huang 2009a]
Application in Brassica rapa subsp. chinensis: BcMF2 (Brassica campestris male fertility 2) gene may encode a new polygalacturonase with an important role in pollen wall development, possibly via regulation of pectins dynamic metabolism [Huang 2009a]

Protein in Brassica rapa subsp. oleifera: subspecies Brassica campestris chinensis, synonym Brassica rapa chinensis [Huang 2009b]
Natural substrates and products in Brassica rapa subsp. oleifera: polygalacturonate + H2O -> oligogalacturonates [Huang 2009b]
Function in Brassica rapa subsp. oleifera: malfunction (antisense RNA transgenic plants that display decreased expression of MF9 show pollen morphological defects that result in reduced pollen germination efficiency. Inhibition of MF9 also results in break-up of the previously formed tectum and baculae from the beginning of the binucleate stage as a result of premature degradation of tapetum) [Huang 2009b]; physiological function (MF9 may act as a co-ordinator in the late stages of tapetum degeneration, and subsequently in the regulation of wall material secretion and, in turn, exine formation. BcMF9 may also play a role in intine formation, possibly via regulation of the dynamic metabolism of pectin) [Huang 2009b]
Source tissue in Brassica rapa subsp. oleifera: pollen (MF9 is expressed in particular in the tapetum and microspore during the late stages of pollen development) [Huang 2009b]
Names used in Brassica rapa subsp. oleifera: male fertility 9 [Huang 2009b]; MF9 [Huang 2009b]

Protein in Galactomyces reessii L: studied in [Sakai 1984b]
Substrates and products in Galactomyces reessii L: alpha-D-galacturonosyl-(1,4)-O-alpha-D-galacturonosyl-(1,4)-O-alpha-D-galacturonate + H2O -> digalacturonic acid + galacturonate [Sakai 1984b]; alpha-D-galacturonosyl-(1,4)-O-alpha-D-galacturonosyl-(1,4)-O-alpha-D-galacturonosyl-(1,4)-O-alpha-D-galacturonate + H2O -> alpha-D-galacturonosyl-(1,4)-O-alpha-D-galacturonosyl-(1,4)-O-alpha-D-galacturonate + D-galacturonate [Sakai 1984b]; alpha-D-galacturonosyl-(1,4)-O-alpha-D-galacturonosyl-(1,4)-O-alpha-D-galacturonosyl-(1,4)-O-alpha-D-galacturonosyl-(1,4)-O-alpha-D-galacturonate + H2O -> alpha-D-galacturonosyl-(1,4)-O-alpha-D-galacturonosyl-(1,4)-O-alpha-D-galacturonate + alpha-D-galacturonosyl-(1,4)-O-alpha-D-galacturonate [Sakai 1984b]; pectic acid + H2O -> galacturonic acid oligomers [Sakai 1984b]; polygalacturonate + H2O -> oligogalacturonates [Sakai 1984b]

Protein in Botrytis cinerea E-200 PERS: E-200 PERS [Urbanek 1975]
Substrates and products in Botrytis cinerea E-200 PERS: alpha-D-galacturonosyl-(1,4)-O-alpha-D-galacturonate + H2O -> D-galacturonic acid (at 14% of the activity with polypectate) [Urbanek 1975]; alpha-D-galacturonosyl-(1,4)-O-alpha-D-galacturonosyl-(1,4)-O-alpha-D-galacturonate + H2O -> digalacturonic acid + galacturonate (52% of the activity with polypectate) [Urbanek 1975]; alpha-D-galacturonosyl-(1,4)-O-alpha-D-galacturonosyl-(1,4)-O-alpha-D-galacturonosyl-(1,4)-O-alpha-D-galacturonate + H2O -> alpha-D-galacturonosyl-(1,4)-O-alpha-D-galacturonosyl-(1,4)-O-alpha-D-galacturonate + D-galacturonate (79% of the activity with polypectate) [Urbanek 1975]; polygalacturonate + H2O -> oligogalacturonates [Urbanek 1975]; polypectate + H2O -> ? (oligogalacturonides gradually disappear with the reaction time, so that monogalacturonic acid remains as the only product of the hydrolysis) [Urbanek 1975]

Protein in Kluyveromyces marxianus CCEBI 2011: studied in [Serrat 2002]; CCEBI 2011 [Serrat 2004]
Natural substrates and products in Kluyveromyces marxianus CCEBI 2011: O2 and galacturonate negatively regulate enzyme synthesis, and glucose as carbon source affords better enzyme yield than lactose [Serrat 2002]
Substrates and products in Kluyveromyces marxianus CCEBI 2011: pectin + H2O -> ? (apple pectin, 75% degree of esterification) [Serrat 2002]; polygalacturonate + H2O -> ? [Serrat 2002]; polygalacturonate + H2O -> ? (influence of esterification degree of the substrate) [Serrat 2004]

Protein in Athelia rolfsii CBS 350.80: studied in [Schnitzhofer 2007]
Substrates and products in Athelia rolfsii CBS 350.80: no activity of PG1 and PG2 towards xylan, carboxymethylcellulose and mannan [Schnitzhofer 2007]; pectin + H2O -> ? (citrus pectin with degree of esterification of 63-66%, bad substrate for PG1 and PG2. Apple pectin with degree of esterification of 70-75%, bad substrate for PG1 and PG2) [Schnitzhofer 2007]; polygalacturonic acid + H2O -> ? (PG1 and PG2) [Schnitzhofer 2007]; [beta-D-GalA(1-4)]3 + H2O -> ? (PG1 and PG2) [Schnitzhofer 2007]; [beta-D-GalA(1-4)]4 + H2O -> ? (only cleaved by PG1 and PG2 when trigalacturonic acid is present) [Schnitzhofer 2007]

Protein in Lygus hesperus: studied in [Celorio-Mancera 2009]
Substrates and products in Lygus hesperus: polygalacturonic acid + H2O -> oligogalacturonates (endo-PGs generate mixtures of oligogalacturonates, with oligogalacturonates of relatively high degree of polymerization produced early in the reaction and smaller oligogalacturonates accumulating later in the reaction as the endo-PG acts on the first oligogalacturonate products of higher degree of polymerization) [Celorio-Mancera 2009]
Source tissue in Lygus hesperus: salivary gland [Celorio-Mancera 2009]
Purification in Lygus hesperus: by affinity and ion exchange chromatography, partially purified [Celorio-Mancera 2009]
Application in Lygus hesperus: degradation (multiplicity of PGs that degrade the pectin component of the plant tissue in different fashions) [Celorio-Mancera 2009]
Names used in Lygus hesperus: endo-PG [Celorio-Mancera 2009]

Protein in Aspergillus niger MTCC 3323: studied in [Kant 2013]
Natural substrates and products in Aspergillus niger MTCC 3323: the enzyme catalyzes the hydrolytic cleavage of the polygalacturonic acid chain [Kant 2013]
Substrates and products in Aspergillus niger MTCC 3323: amylopectin + H2O -> ? [Kant 2013]; dextrose agar + H2O -> ? (potato dextrose agar, low activity) [Kant 2013]; pectin + H2O -> ? (citrus or apple pectin) [Kant 2013]; polygalacturonic acid + H2O -> galacturonic acid [Kant 2013]

Protein in Bacillus paralicheniformis CBS3: studied in [Khan 2018]
Substrates and products in Bacillus paralicheniformis CBS3: apple pectin + H2O -> digalacturonic acid (100% activity) [Khan 2018]; banana peel pectin + H2O -> digalacturonic acid (25.8% activity compared to apple pectin) [Khan 2018]; carrot peel pectin + H2O -> digalacturonic acid (12.4% activity compared to apple pectin) [Khan 2018]; citrus peel pectin + H2O -> digalacturonic acid (85.2% activity compared to apple pectin) [Khan 2018]; orange peel pectin + H2O -> digalacturonic acid (16.2% activity compared to apple pectin) [Khan 2018]

Protein in Rhizoctonia fragariae: studied in [Schejter 1988, Cervone 1977]
Substrates and products in Rhizoctonia fragariae: polygalacturonate + H2O -> oligogalacturonates [Schejter 1988, Cervone 1977]
Post-translational modification in Rhizoctonia fragariae: glycoprotein [Cervone 1977]
Molecular weight in Rhizoctonia fragariae: 36000 Da (gel filtration) [Cervone 1977]
Purification in Rhizoctonia fragariae: 2 isoenzymes [Cervone 1977]

Protein in Thermoanaerobacterium thermosulfurigenes: studied in [Schink 1983]
Substrates and products in Thermoanaerobacterium thermosulfurigenes: polygalacturonate + H2O -> oligogalacturonates [Schink 1983]
Molecular weight in Thermoanaerobacterium thermosulfurigenes: 320000 Da (gel filtration) [Schink 1983]
pH optimum in Thermoanaerobacterium thermosulfurigenes: 5.5 [Schink 1983]
Temperature optimum in Thermoanaerobacterium thermosulfurigenes: 75 °C [Schink 1983]

Protein in Persea americana: studied in [Wakabayashi 2003]
Natural substrates and products in Persea americana: polyuronide + H2O -> ? (polygalacturonase, EC 3.2.1.15 and pectinmethylesterase, EC 3.2.1.11 operate in tandem to degrade methylesterified polyuronides) [Wakabayashi 2003]
Substrates and products in Persea americana: polygalacturonate + H2O -> ? [Wakabayashi 2003]; polyuronide + H2O -> ? (high molecular mass, low methylesterified, 33%, water-soluble polyuronides from pre-ripe avocado-fruit are partially depolymerized. In contrast, middle molecular mass, highly methylesterified, 74% water-soluble polyuronides from day 2 fruit are largely resistant to the action of the enzyme. Treatment of de-esterified water-soluble polyuronides with the enzyme causes extensive molecular mass downshifts) [Wakabayashi 2003]
Source tissue in Persea americana: fruit [Wakabayashi 2003]

Protein in Brassica napus: line Rs1046A/B [Wan 2010]
Natural substrates and products in Brassica napus: polygalacturonate + H2O -> oligogalacturonates [Wan 2010]
Function in Brassica napus: physiological function (polygalacturonase plays an essential role in pollen maturation) [Wan 2010]
Expression in Brassica napus: up-regulated (the QRT3 polygalacturonase promoter is responsive to wounding) [Wan 2010]
Source tissue in Brassica napus: anther (in fertile anthers at the binucleated stage where tapetal degeneration is initiated, the QRT3 signal is comparatively weak in the tapetum and reaches a peak in the binucleated pollen) [Wan 2010]

Protein in Bacillus subtilis C4: studied in [Kusuma 2014]
Substrates and products in Bacillus subtilis C4: amylopectin + H2O -> ? [Kusuma 2014]; dextrose agar + H2O -> ? (potato dextrose agar) [Kusuma 2014]; pectin + H2O -> ? (high activity) [Kusuma 2014]; polygalacturonic acid + H2O -> galacturonic acid (best substrate) [Kusuma 2014]

Protein in Evansstolkia leycettana JCM 12802: A0A221LFZ6 [Li 2017]
Substrates and products in Evansstolkia leycettana JCM 12802: citrus pectin + H2O -> ? (20-40% esterified pectin, about 80% activity compared to polygalacturonic acid) [Li 2017]; citrus pectin + H2O -> ? (50-70% esterified pectin, about 50% activity compared to polygalacturonic acid) [Li 2017]; citrus pectin + H2O -> ? (more than 85% esterified pectin, about 5% activity compared to polygalacturonic acid) [Li 2017]; polygalacturonic acid + H2O -> D-(+)-galacturonic acid + ? (100% activity) [Li 2017]

Protein in Trichoderma virens: studied in [Sarrocco 2017]
Natural substrates and products in Trichoderma virens: polygalacturonate + H2O -> oligogalacturonates [Sarrocco 2017]
Function in Trichoderma virens: physiological function (isoform PG2 performs a regulatory role on the inducible isoform pg1 gene and in triggering the plant immune response during the interaction with tomato roots) [Sarrocco 2017]
Names used in Trichoderma virens: endopolygalacturonase [Sarrocco 2017]; PG2 [Sarrocco 2017]

Protein in Dickeya chrysanthemi: studied in [Ried 1986, Collmer 1988]
Substrates and products in Dickeya chrysanthemi: polygalacturonate + H2O -> oligogalacturonates [Ried 1986, Collmer 1988]
Specific activity in Dickeya chrysanthemi: assay methods for polygalacturonase [Collmer 1988]
Localisation in Dickeya chrysanthemi: extracellular [Ried 1986, Collmer 1988]

Protein in Aspergillus alliaceus: studied in [Sreenath 1986]
Substrates and products in Aspergillus alliaceus: cellulase-free rohament shows only macerating activity and releases cells continously without liquefaction, irrespective of the incubation period or enzyme concentration, cell walls are intact for extended periods up to 24-30 h of incubation [Sreenath 1986]; polygalacturonate + H2O -> oligogalacturonates [Sreenath 1986]
Names used in Aspergillus alliaceus: Rohament P is a commercial macerating pectinase rich in endopolygalacturonase [Sreenath 1986]

Protein in Capsicum frutescens: Hard Pick line and Easy Pick line [Arancibia 2006]
Substrates and products in Capsicum frutescens: pectin + H2O -> ? [Arancibia 2006]
Activators (+) in Capsicum frutescens: PG activity increases during ripening. Ripening specific pectin methylesterase, active in vivo, appears to enhance PG-mediated pectin ultra-degradation, resulting in cell wall dissolution and deciduous fruit trait. Some pectin methylesterase isozymes are apparently inactive in vivo, particularly in green fruit and throughout ripening in the Hard Pick line, limiting PG-mediated pectin depolymerization which results in moderately difficult fruit separation from the calyx [Arancibia 2006]
Source tissue in Capsicum frutescens: fruit (ripening fruits) [Arancibia 2006]

References:
[Ried 1986] Ried, J.L.; Collmer, A. Comparison of pectic enzymes produced by Erwinia chrysanthemi, Erwinia carotovora subsp. carotovora, and Erwinia carotovora subsp. atroseptica (1986), Appl. Environ. Microbiol., 52, 305-310.
[Schejter 1988] Schejter, A.; Marcus, L. Isozymes of pectinesterase and polygalacturonase from Botrytis cinerea Pers. (1988), Methods Enzymol., 161, 366-373.
[Collmer 1988] Collmer, A.; Ried, J.L.; Mount, M.S. Assay methods for pectic enzymes (1988), Methods Enzymol., 161, 329-335.
[Sreenath 1986] Sreenath, H.K.; Kogel, F.; Radola, B.J. Macerating properties of a commercial pectinase on carrot and celery (1986), J. Ferment. Technol., 64, 37-44.
[Sakai 1984b] Sakai, T.; Yoshitake, S. Purification and some properties of a protopectin-solubilizing enzyme from Galactomyces reessii strain L (1984), Agric. Biol. Chem., 48, 1941-1950.
[Schink 1983] Schink, B.; Zeikus, J.G. Characterization of pectinolytic enzymes of Clostridium thermosulfurogenes (1983), FEMS Microbiol. Lett., 17, 295-298.
[Sakai 1982a] Sakai, T.; Okushima, M.; Sawada, M. Some properties of endo-polygalacturonase from Trichosporon penicillatum SNO-3 (1982), Agric. Biol. Chem., 46, 2223-2231.
[Sakai 1982b] Sakai, T.; Okushima, M. Purification and crystallization of a protopectin-solubilizing enzyme from Trichosporon penicillatum (1982), Agric. Biol. Chem., 46, 667-676.
[Fanelli 1978] Fanelli, C.; Cacace, M.G.; Cervone, F. Purification and properties of two polygalacturonases from Trichoderma koningii (1978), J. Gen. Microbiol., 104, 305-309.
[Cervone 1977] Cervone, F.; Scala, A.; Foresti, M.; Cacace, M.G.; Noviello, C. Endopolygalacturonase from Rhizoctonia fragariae. Purification and characterization of two isoenzymes (1977), Biochim. Biophys. Acta, 482, 379-385.
[Urbanek 1975] Urbanek, H.; Zalewska-Sobczak, J.A. Polygalacturonase of Botrytis cinerea E-200 Pers (1975), Biochim. Biophys. Acta, 377, 402-409.
[Deuel 1958] Deuel, H.; Stutz, E. Pectic substances and pectic enzymes (1958), Adv. Enzymol. Relat. Subj. Biochem., 20, 341-382.
[Clay 1997] Clay, R.P.; Bergmann, C.W.; Fuller, M.S. Isolation and characterization of an endopolygalacturonase from Cochliobolus sativus and a cytological study of fungal penetration of barley (1997), Phytopathology, 87, 1148-1159.
[Serrat 2002] Serrat, M.; Bermudez, R.C.; Villa, T.G. Production, purification, and characterization of a polygalacturonase from a new strain of Kluyveromyces marxianus isolated from coffee wet-processing wastewater (2002), Appl. Biochem. Biotechnol., 97, 193-208.
[Wakabayashi 2003] Wakabayashi, K.; Hoson, T.; Huber, D.J. Methyl de-esterification as a major factor regulating the extent of pectin depolymerization during fruit ripening: A comparison of the action of avocado (Persea americana) and tomato (Lycopersicon esculentum) polygalacturonases (2003), J. Plant Physiol., 160, 667-673.
[Abe 2006] Abe, F.; Minegishi, H.; Miura, T.; Nagahama, T.; Usami, R.; Horikoshi, K. Characterization of cold- and high-pressure-active polygalacturonases from a deep-sea yeast, Cryptococcus liquefaciens strain N6 (2006), Biosci. Biotechnol. Biochem., 70, 296-299.
[Serrat 2004] Serrat, M.; Bermudez, R.C.; Villa, T.G. Consideration on endopolygalacturonase activity and determination of comparison ratios with emphasis on the influence of the degree of substrate esterification (2004), J. Agric. Food Chem., 52, 1534-1538.
[Arancibia 2006] Arancibia, R.A.; Motsenbocker, C.E. Pectin methylesterase activity in vivo differs from activity in vitro and enhances polygalacturonase-mediated pectin degradation in tabasco pepper (2006), J. Plant Physiol., 163, 488-496.
[Martins 2007] Martins, E.S.; Silva, D.; da Silva, R.; Leite, R.S.; Gomes, E. Purification and characterization of polygalacturonase produced by thermophilic Thermoascus aurantiacus CBMAI-756 in submerged fermentation (2007), Antonie van Leeuwenhoek, 91, 291-299.
[Mendes de Freitas 2006] Mendes de Freitas, P.; Martin, N.; Silva, D.; da Silva, R.; Gomes, E. Production and partial characterization of polygalacturonases produced by thermophilic Monascus sp N8 and by thermotolerant Aspergillus sp N12 on solid-state fermentation (2006), Braz. J. Microbiol., 37, 302-306.
[Schnitzhofer 2007] Schnitzhofer, W.; Weber, H.; Vrsanska, M.; Biely, P.; Cavaco-Paulo, A.; Guebitz, G.M. Purification and mechanistic characterization of two polygalacturonases from Sclerotium rolfsii (2007), Enzyme Microb. Technol., 40, 1739-1747.
[Mori 2008] Mori, T.; Jung, H.Y.; Maejima, K.; Hirata, H.; Himeno, M.; Hamamoto, H.; Namba, S. Magnaporthe oryzae endopolygalacturonase homolog correlates with density-dependent conidial germination (2008), FEMS Microbiol. Lett., 280, 182-188.
[Giner-Segui 2006] Giner-Segui, J.; Bailo-Ballarin, E.; Gorinstein, S.; Martin-Belloso, O. New kinetic approach to the evolution of polygalacturonase (EC 3.2.1.15) activity in a commercial enzyme preparation under pulsed electric fields (2006), J. Food Sci., 71, E262-E269.
[Celorio-Mancera 2009] Celorio-Mancera, M.d.e..L.; Carl Greve, L.; Teuber, L.R.; Labavitch, J.M. Identification of endo- and exo-polygalacturonase activity in Lygus hesperus (Knight) salivary glands (2009), Arch. Insect Biochem. Physiol., 70, 122-135.
[Andre-Leroux 2009] Andre-Leroux, G.; Tessier, D.; Bonnin, E. Endopolygalacturonases reveal molecular features for processivity pattern and tolerance towards acetylated pectin (2009), Biochim. Biophys. Acta, 1794, 5-13.
[Mort 2008] Mort, A.; Zheng, Y.; Qiu, F.; Nimtz, M.; Bell-Eunice, G. Structure of xylogalacturonan fragments from watermelon cell-wall pectin. Endopolygalacturonase can accommodate a xylosyl residue on the galacturonic acid just following the hydrolysis site (2008), Carbohydr. Res., 343, 1212-1221.
[Huang 2009a] Huang, L.; Cao, J.; Zhang, A.; Ye, Y.; Zhang, Y.; Liu, T. The polygalacturonase gene BcMF2 from Brassica campestris is associated with intine development (2009), J. Exp. Bot., 60, 301-313.
[Huang 2009b] Huang, L.; Ye, Y.; Zhang, Y.; Zhang, A.; Liu, T.; Cao, J. BcMF9, a novel polygalacturonase gene, is required for both Brassica campestris intine and exine formation (2009), Ann. Bot., 104, 1339-1351.
[Wan 2010] Wan, L.; Xia, X.; Hong, D.; Yang, G. Molecular analysis and expression of a floral organ-specific polygalacturonase gene isolated from rapeseed (Brassica napus L.) (2010), Mol. Biol. Rep., 37, 3851,38-62.
[Jurick II. 2012] Jurick II., W.; Vico, I.; Gaskins, V.; Peter, K.; Park, E.; Janisiewicz, W.; Conway, W. Carbon, nitrogen and pH regulate the production and activity of a polygalacturonase isozyme produced by Penicillium expansum (2012), Arch. Phytopathol. Plant Protect., 45, 1101-1114.
[Martins 2013] Martins, E. da S.; Leite, R.S.; da Silva, R.; Gomes, E. Purification and properties of polygalacturonase produced by thermophilic fungus Thermoascus aurantiacus CBMAI-756 on solid-state fermentation (2013), Enzyme Res., 2013, 438645.
[Kant 2013] Kant, S.; Vohra, A.; Gupta, R. Purification and physicochemical properties of polygalacturonase from Aspergillus niger MTCC 3323 (2013), Protein Expr. Purif., 87, 11-16.
[Kusuma 2014] Kusuma, M.; Sri Rami Reddy, D. Purification and characterization of polygalacturonase using isolated Bacillus subtilis C4 (2014), Res. J. Microbiol., 9, 95-103.
[Khan 2018] Khan, M.M.; Choi, Y.S.; Kim, Y.K.; Yoo, J.C. Immobilization of an alkaline endopolygalacturonase purified from Bacillus paralicheniformis exhibits bioscouring of cotton fabrics (2018), Bioprocess Biosyst. Eng., 41, 1425-1436 .
[Li 2017] Li, Y.; Wang, Y.; Tu, T.; Zhang, D.; Ma, R.; You, S.; Wang, X.; Yao, B.; Luo, H.; Xu, B. Two acidic, thermophilic GH28 polygalacturonases from Talaromyces leycettanus JCM 12802 with application potentials for grape juice clarification (2017), Food Chem., 237, 997-1003 .
[Cheng 2017] Cheng, Z.; Chen, D.; Wang, Q.; Xian, L.; Lu, B.; Wei, Y.; Tang, H.; Lu, Z.; Zhu, Q.; Chen, Y.; Huang, R. Identification of an acidic endo-polygalacturonase from Penicillium oxalicum CZ1028 and its broad use in major tropical and subtropical fruit juices production (2017), J. Biosci. Bioeng., 123, 665-672 .
[Cheng 2016] Cheng, Z.; Chen, D.; Lu, B.; Wei, Y.; Xian, L.; Li, Y.; Luo, Z.; Huang, R. A novel acid-stable endo-polygalacturonase from Penicillium oxalicum CZ1028 purification, characterization, and application in the beverage industry (2016), J. Microbiol. Biotechnol., 26, 989-998 .
[Sarrocco 2017] Sarrocco, S.; Matarese, F.; Baroncelli, R.; Vannacci, G.; Seidl-Seiboth, V.; Kubicek, C.P.; Vergara, M. The constitutive endopolygalacturonase TvPG2 regulates the induction of plant systemic resistance by Trichoderma virens (2017), Phytopathology, 107, 537-544 .